MNXR111482: R07899

Reaction: acetyl-CoA + (+)-7-Isojasmonic acid CoA = CoA + 3-Oxo-OPC4-CoA
Mass and charge balanced.
Compounds:
- acetyl-CoA (MNXM1104266; chebi:57288), C23H34N7O17P3S, charge -4, SMILES CC(=O)SCCNC(=O)CCNC(=O)[C@H](O)C(C)(C)COP(=O)([O-])OP(=O)([O-])OC[C@H]1O[C@@H](N2C=NC3=C2N=CN=C3N)[C@H](O)[C@@H]1OP(=O)([O-])[O-]
- (+)-7-Isojasmonic acid CoA (MNXM731086; keggC:C16339), C33H52N7O18P3S, charge 0, SMILES CC/C=C\C[C@@H]1C(=O)CC[C@@H]1CC(=O)SCCNC(=O)CCNC(=O)[C@H](O)C(C)(C)COP(=O)(O)OP(=O)(O)OC[C@H]1O[C@@H](N2C=NC3=C2N=CN=C3N)[C@H](O)[C@@H]1OP(=O)(O)O
- CoA (MNXM727276; chebi:57287), C21H32N7O16P3S, charge -4, SMILES CC(C)(COP(=O)([O-])OP(=O)([O-])OC[C@H]1O[C@@H](N2C=NC3=C2N=CN=C3N)[C@H](O)[C@@H]1OP(=O)([O-])[O-])[C@@H](O)C(=O)NCCC(=O)NCCS
- 3-Oxo-OPC4-CoA (MNXM731107; keggC:C16338), C35H54N7O19P3S, charge 0, SMILES CC/C=C\C[C@@H]1C(=O)CC[C@@H]1CC(=O)CC(=O)SCCNC(=O)CCNC(=O)[C@H](O)C(C)(C)COP(=O)(O)OP(=O)(O)OC[C@H]1O[C@@H](N2C=NC3=C2N=CN=C3N)[C@H](O)[C@@H]1OP(=O)(O)O
EC numbers: 2.3.1.16 (acetyl-CoA C-acyltransferase)

The same reaction in each source database:
- KEGG R07899: (+)-7-Isojasmonic acid CoA + Acetyl-CoA <=> CoA + 3-Oxo-OPC4-CoA
- MetaCyc RXN-10701: (+)-7-epi-jasmonoyl-CoA + acetyl-CoA <= 3-oxo-2-(cis-2'-pentenyl)-cyclopentane-1-(3-oxobutanoyl)-CoA + coenzyme A
- ModelSEED rxn07689 (R07899): Acetyl-CoA + (+)-7-Isojasmonic acid CoA = CoA + 3-Oxo-OPC4-CoA
- ModelSEED rxn21064 (RXN-10701.c): CoA + OPC4-3-ketoacyl-CoA = Acetyl-CoA + jasmonoyl-CoA
- ModelSEED rxn28158 (RXN-10701.m): CoA + OPC4-3-ketoacyl-CoA = Acetyl-CoA + jasmonoyl-CoA
- ModelSEED rxn28159 (RXN-10701.x): CoA + OPC4-3-ketoacyl-CoA = Acetyl-CoA + jasmonoyl-CoA
- ModelSEED rxn38302 (RXN-10701.e): CoA + OPC4-3-ketoacyl-CoA = Acetyl-CoA + jasmonoyl-CoA
